STAT3
Organism: Homo sapiens

Complexes listed under this subunit:
- STAT3, IRF9 [KEGG-MEDICUS]
- BRD2, STAT3 [PDB; PDB:5u5s]
- SP1/STAT3: SP1, STAT3 [SIGNOR]
- JAK1/STAT1/STAT3: JAK1, STAT3, STAT1 [SIGNOR]
- Isl1-Jak1-Stat3 complex: JAK1, STAT3, ISL1, ISL2 [Compleat; PMID 15659653]
- STAT3/STAT4 complex: STAT3, STAT4 [ComplexPortal; PMID 14755292, 24058793]
- STAT3/STAT5B complex: STAT3, STAT5B [ComplexPortal; PMID 14755292, 24058793]
- STAT3/STAT5A complex: STAT3, STAT5A [ComplexPortal; PMID 14755292, 24058793]
- STAT3-NLK-MAP3K7 complex: MAP3K7, STAT3, NLK [CORUM, Compleat; PMID 15764709]
- IL6ST-PRKCD-STAT3 complex: IL6ST, STAT3, PRKCD [CORUM, Compleat; PMID 12361954]
- VEGF transcriptional complex: APEX1, STAT3, HIF1A, CITED1 [CORUM; PMID 15735682]
- STAT1/STAT3: STAT3, STAT1 [ComplexPortal, KEGG-MEDICUS, SIGNOR; PMID 14755292, 8662591, 24058793]
- VEGF transcriptional complex: APEX1, STAT3, HIF1A, CITED4, CITED1, CITED2 [Compleat; PMID 15735682]
- STAT3 homodimer complex: STAT3 x2 [CORUM, ComplexPortal, PDB; PMID 24058793, 15864272, 14755292, 17676033, 15653507; PDB:6tlc, PDB:6qhd]